RHEA:34583: pentalenolactone D + 2-oxoglutarate + O2 = pentalenolactone E + succinate + CO2 + H2O

Left side:
- pentalenolactone D [pentalenolactone D(1−)]: CHEBI:70787; formula C15H19O4, charge -1; SMILES C[C@@H]1C(=O)OC[C@H]2C(C(=O)[O-])=C[C@@H]3CC(C)(C)C[C@]312
- 2-oxoglutarate [2-oxoglutarate(2−)]: CHEBI:16810; formula C5H4O5, charge -2; SMILES O=C([O-])CCC(=O)C(=O)[O-]
- O2 [dioxygen]: CHEBI:15379; formula O2, charge 0; SMILES O=O
Right side:
- pentalenolactone E [pentalenolactone E(1−)]: CHEBI:70788; formula C15H17O4, charge -1; SMILES C=C1C(=O)OC[C@H]2C(C(=O)[O-])=C[C@@H]3CC(C)(C)C[C@@]132
- succinate [succinate(2−)]: CHEBI:30031; formula C4H4O4, charge -2; SMILES O=C([O-])CCC(=O)[O-]
- CO2 [carbon dioxide]: CHEBI:16526; formula CO2, charge 0; SMILES O=C=O
- H2O [water]: CHEBI:15377; formula H2O, charge 0; SMILES O
Reaction SMILES (left to right): [H][C@@]12COC(=O)[C@@H](C)[C@@]13CC(C)(C)C[C@@]3([H])/C=C\2C(=O)[O-].O=C([O-])CCC(=O)C(=O)[O-].O=O>>[H][C@@]12COC(=O)C(=C)[C@@]13CC(C)(C)C[C@@]3([H])/C=C\2C(=O)[O-].O=C([O-])CCC(=O)[O-].O=C=O.[H]O[H]
Status: approved, chemically balanced.
Cross-references: MetaCyc RXN-12660; KEGG R10143
Comment: RHEA:34583 part of RHEA:34579.

Literature: PMID:21250661
